# autophagy-related protein 38
KEGG ortholog K21145
Symbol: ATG38

Pathways:
- Autophagy - yeast (map04138)

Functional classification:
- KEGG Orthology (KO) > Brite Hierarchies > Protein families: genetic information processing > Membrane trafficking
- Membrane trafficking > Autophagy > Autophagosome formation proteins > PI3K complex

Genes in model organisms:
- Saccharomyces cerevisiae (budding yeast): ATG38

References:
- Araki Y et al. Atg38 is required for autophagy-specific phosphatidylinositol 3-kinase complex integrity. J Cell Biol 203:299-313 (2013) PMID:24165940
